Organism: Mus musculus
Source: PhosphoSitePlus regulatory sites

Modified sites with a known effect (3):
- Y281 phosphorylation: ESFFQPLyREHSGNF | process: cell growth, altered | PMID 17234735
- Y319 phosphorylation: SALHLSLyPAKEKKF | process: cell growth, altered | PMID 17234735
- Y510 phosphorylation: DEGPPRSyLRQWVVR | function: phosphorylation | process: cell growth, altered | PMID 17234735

Protein: Il21r (interleukin 21 receptor)
Protein type: Membrane protein, integral; Receptor, cytokine
UniProt: Q9JHX3
